MNXR173281: Cytidine ribohydrolase

Reaction: cytidine + H2O = beta-D-ribofuranose + cytosine
Mass and charge balanced.
Compounds:
- cytidine (MNXM1363925; chebi:17562), C9H13N3O5, charge 0, SMILES NC1=NC(=O)N([C@@H]2O[C@H](CO)[C@@H](O)[C@H]2O)C=C1
- H2O (WATER; mnx:WATER), H2O, charge 0, SMILES [H]O[H]
- beta-D-ribofuranose (MNXM3548; chebi:47002), C5H10O5, charge 0, SMILES OC[C@H]1O[C@@H](O)[C@H](O)[C@@H]1O
- cytosine (MNXM761; chebi:16040), C4H5N3O, charge 0, SMILES NC1=NC(=O)NC=C1
EC numbers: 3.2.2.-; 3.2.2.8 (ribosylpyrimidine nucleosidase)

The same reaction in each source database:
- ModelSEED rxn15306 (Cytidine ribohydrolase; R02137): H2O + Cytidine = Cytosine + beta-D-Ribofuranose
